Relations of Homo sapiens FAR2P3 in Comparative Toxicogenomics Database, through Pathway Commons

FAR2P3 is affected by acrylamide [PMID 32763439]; ethylparaben [PMID 37690743].